MNXR172963: reaction in the MetaNetX namespace

Reaction: Unknown (MNXM1104963) + NADP(+) (MNXM5) + H2O (WATER) = 5-methoxy-2-{[(4-methoxy-3,5-dimethylpyridin-2-yl)methyl]sulfinyl}-1H-benzimidazole (MNXM729415) + O2 (MNXM735438) + NADPH (MNXM738702)
Not balanced or not checked.
EC numbers: 1.14.14

The same reaction in each source database:
- SABIO-RK 15195: H+ + NADPH + O2 + Omeprazole = Unknown + H2O + NADP+
